Relations of Homo sapiens PUM3 in Comparative Toxicogenomics Database, through Pathway Commons
Gene-to-gene relations here were derived automatically, often by joining two papers through a shared chemical. They need not mean that one gene acts on the other.

PUM3 has its expression controlled by INS [PMID 28628672].
PUM3 is affected by 17beta-estradiol [PMID 31614463]; 2,2',4,4'-Tetrabromodiphenyl ether [PMID 31675489]; 2,4,6-tribromophenol [PMID 31675489]; 2,4-dibromophenyl 2,4,6-tribromophenyl ether [PMID 31675489]; 3,3',5,5'-tetrabromobisphenol A [PMID 31675489]; 3-isobutyl-1-methyl-7H-xanthine [PMID 28628672]; Resveratrol [PMID 23557933]; all-trans-retinoic acid [PMID 16054129, 17218384, 23724009, 33167477]; aristolochic acid A [PMID 33212167]; benzo[a]pyrene [PMID 20064835, 22228805, 27901495, 32717239]; bisphenol A [PMID 26063408, 29275510, 30816183, 31601247, 31675489, 33221593]; bisphenol F [PMID 28628672]; copper(II) sulfate [PMID 19549813]; cyclosporin A [PMID 20106945, 25562108]; decabromodiphenyl ether [PMID 31675489]; dexamethasone [PMID 28628672]; dicrotophos [PMID 28302478]; diethylstilbestrol [PMID 36621641]; doxorubicin [PMID 29803840]; fulvestrant [PMID 31601247]; hydrogen peroxide [PMID 20044591]; indometacin [PMID 28628672]; menadione [PMID 20044591]; nickel atom [PMID 25583101]; nickel sulfate [PMID 22714537].
PUM3 is affected by perfluorononanoic acid [PMID 32588087]; ribonucleotide; silicon dioxide [PMID 25895662]; urethane [PMID 28818685]; valproic acid [PMID 28001369].